GEMIN7: pathway-derived functional interactions
Reactome functional interaction network. Organism: Homo sapiens.

- GEMIN7 is acted on by [activation] AAAS, NDC1, NUP107, NUP133, NUP153, NUP155, NUP160, NUP188, NUP205, NUP210, NUP214, NUP35, NUP37, NUP42, NUP43, NUP50, NUP54, NUP58, NUP62, NUP85, NUP88, NUP93, NUP98, POM121, POM121C, RAE1, RANBP2, SEC13, SEH1L, TPR.
- GEMIN7 is acted on by [catalysis] CLNS1A, PRMT5, TGS1, WDR77.
- GEMIN7 is functionally linked, without direction, to [same complex, shared input] SNRPB, SNRPD1, SNRPD2, SNRPD3, SNRPE, SNRPF, SNRPG, SNUPN.
- GEMIN7 is functionally linked, without direction, to [same complex] DDX20, GEMIN2, GEMIN4, GEMIN5, GEMIN6, GEMIN8, SMN1.